Regulatory module: Module M58: phosphoenolpyruvate-dependent sugar phosphotransferase system
Species: Escherichia coli str. K-12 substr. MG1655
Database: Abasy Atlas
Enriched processes: phosphoenolpyruvate-dependent sugar phosphotransferase system (GO:0009401, q = 1.8e-03); galactitol transport (GO:0015796, q = 6.6e-07); galactitol metabolic process (GO:0019402, q = 2.1e-06); galactitol catabolic process (GO:0019404, q = 6.6e-07); D-tagatose 6-phosphate catabolic process (GO:2001059, q = 6.5e-04)
Method: natural decomposition of the regulatory network into locally independent modules

Genes:
- GatR
- b2087
- b2090
- gatA: galactitol PTS permease - GatA subunit
- gatB: galactitol PTS permease - GatB subunit
- gatC: galactitol PTS permease - GatC subunit
- gatD: galactitol-1-phosphate dehydrogenase
- gatY: GatY
- gatZ
